MNXR104141: reaction in the MetaNetX namespace

Reaction: 3 CMP (MNXM1103302) + S3l3n3rm2masn (MNXM165131) = 3 CMP-N-acetyl-beta-neuraminate (MNXM1103953) + L3n3rm2masn (MNXM164883)
Not balanced or not checked.
Compounds:
- CMP (MNXM1103302; chebi:60377), C9H12N3O8P, charge -2, SMILES NC1=NC(=O)N([C@@H]2O[C@H](COP(=O)([O-])[O-])[C@@H](O)[C@H]2O)C=C1
- S3l3n3rm2masn (MNXM165131; biggM:s3l3n3rm2masn)
- CMP-N-acetyl-beta-neuraminate (MNXM1103953; chebi:57812), C20H29N4O16P, charge -2, SMILES CC(=O)N[C@H]1[C@H]([C@H](O)[C@H](O)CO)O[C@](OP(=O)([O-])OC[C@H]2O[C@@H](N3C=CC(N)=NC3=O)[C@H](O)[C@@H]2O)(C(=O)[O-])C[C@@H]1O
- L3n3rm2masn (MNXM164883; biggM:l3n3rm2masn)

The same reaction in each source database:
- BiGG S23TN4g: 3 H+ + 3 CMP C9H12N3O8P + S3l3n3rm2masn[g] = 3 CMP-N-acetylneuraminate + L3n3rm2masn[g]
